Regulon: SusR2 regulon
Species: Bacteroides ovatus ATCC 8483
Database: RegPrecise 3
Biological process: Starch utilization
Regulator family: [Other]
Regulator locus tag: BACOVA_02788
Regulog: SusR2 - Bacteroidaceae
Regulator type: Transcription factor
Regulation mode: repressor
Size: 5 genes in 1 operons
Method: comparative genomics reconstruction; positions are relative to the first gene's start codon

Regulated operons:
Operon susC2-susD2-susE2-dexA-gaa
  Sites: AAAATCACTACTTTTTTAGT at -204 (score 6.6); TAAATCACTATATTTTTGCT at -127 (score 5.9)
  susC2 (BACOVA_02787): SusC2, outer membrane protein involved in starch binding
  susD2 (BACOVA_02786): SusD2, outer membrane protein involved in starch binding
  susE2 (BACOVA_02785): Outer membrane protein SusE2
  dexA (BACOVA_02784): Dextranase (EC 3.2.1.11)
  gaa (BACOVA_02783): Glucan 1,3-alpha-glucosidase (EC 3.2.1.84)
